Pathway figure: Pathogenicity Pathway from M
Paper: Mitogen-Activated Protein Kinase Signaling in Plant-Interacting Fungi: Distinct Messages from Conserved Messengers. Louis-Philippe Hamel, et al. Plant Cell. 2012 Apr;24(4):1327-1351. PMC3398478, F6

Caption: The Pathogenicity Pathway from M. oryzae.Following sensing of host signals, the pathogenicity pathway is activated. Components mediating early steps of signal transduction converge toward a protein complex comprising Mst50 and MAPK signaling components. Following activation by Ste7, the Kss1 MAPK stimulates differentiation of appressoria and controls formation of turgor pressure. Nuclear localization of Kss1 is consistent with the fact that TFs accomplish MAPK function. Study of Mst12 indicates that IRM and infectious growth are separated processes, both required for full pathogenicity. Mst12 is not involved in appressorium formation but functions downstream of Kss1 to control penetration peg formation and proliferation inside host tissues. Sfl1 is another MAPK substrate regulating expression of stress-related genes. In light of this study, previous MAPK names are depicted in parentheses. This figure has been adapted from . AP, appressorium; CO, conidia; CU, cuticule; IH, infection hyphae; N, nucleus; PC, plant cell; PP, penetration peg.
